Regulation of lipopolysaccharide (LPS) signaling by suppressor of cytokine signaling 1 (SOCS1)
Negative regulation of cytokine signaling and immune responses by SOCS proteins. Akihiko Yoshimura, et al. Arthritis Res Ther. 2005;7(3):100-110. PMC1174965, F4

Regulation of lipopolysaccharide (LPS) signaling by suppressor of cytokine signaling 1 (SOCS1). LPS stimulates NF-κB and the JNK/p38 pathway through Toll-like receptor (TLR)4/MD2 receptor. IFN-β is rapidly induced through the TRIF/IRF-3 pathway and activates the JAK/STAT1 (Janus kinase/signal transduction and activators of transcription 1) pathway. SOCS1 is probably induced by STAT1 and NF-κB, and then suppresses both STAT1 and NF-κB. One possible mechanism of NF-κB suppression is the induction of degradation of the p65 NF-κB subunit.

Text mining of the figure suggests these Homo sapiens genes: IFNG, SOCS1, MYD88, IRF3, TRAF6, STAT1
